Organism: Escherichia coli K-12 MG1655
General function: Involved in electron carrier activity
Specific function: The disulfide bond functions as an electron carrier in the glutathione-dependent synthesis of deoxyribonucleotides by the enzyme ribonucleotide reductase. In addition, it is also involved in reducing some disulfides in a coupled system with glutathione reductase

Reactions:
glutaredoxin + Uridine 5'-diphosphate => dUDP + glutaredoxin + Water
Guanosine diphosphate + glutaredoxin => dGDP + glutaredoxin + Water
CDP + glutaredoxin => dCDP + glutaredoxin + Water
ADP + glutaredoxin => dADP + glutaredoxin + Water
glutaredoxin + 2 Glutathione => glutaredoxin + Glutathione disulfide

Metabolites:
Adenosine 3',5'-diphosphate; ADP; CDP; dADP; dCDP; dGDP; dUDP; Glutathione; Glutathione disulfide; Guanosine diphosphate; Hydrogen ion; Phosphoadenosine phosphosulfate; Sulfite; Uridine 5'-diphosphate; Water

Gene Ontology:
Function: catalytic activity; disulfide oxidoreductase activity; electron carrier activity; oxidoreductase activity; oxidoreductase activity, acting on a sulfur group of donors; protein disulfide oxidoreductase activity
Process: cell redox homeostasis; cellular homeostasis; cellular process

References:
PMID 9278503, PMID 16738553, PMID 6352262, PMID 3530878, PMID 9125525, PMID 8905232, PMID 1889405, PMID 1942053, PMID 1304339

Protein: Glutaredoxin-1 (grxA, b0849, UniProt P68688); also called Grx1